Isoxazoles
Siphonaptera, Comparative Toxicogenomics Database, MeSH D007555

Effects on cell and tissue processes:
- Isoxazoles affects gamma-aminobutyric acid signaling pathway (PMID 25688713)
